Type I interferons: crucial participants in disease amplification in autoimmunity
Type I interferons: crucial participants in disease amplification in autoimmunity. John C. Hall, et al. Nat Rev Rheumatol. ;6(1):40-49. PMC3622245, F2

1. Recognition of viral nucleic acid in apoptotic debris by pDCs induces rapid production of large quantities of type I IFN. 2. Type I IFN induces self-amplification of the TLR pathway in pDCs and induces an anti-viral state in target cells. 3. Type I IFN influences monocyte differentiation and subsequent activation of dendritic cells, which, 4. process and present self and viral antigens derived from dying cells. 5. Autoreactive CD4 and CD8 T cells are activated by DCs expressing self antigens, and signaling through the type I IFN receptor promotes their survival and enhances the cytotoxic activity of CTLs. 6. CTLs kill uninfected host cells, which express high levels of autoantigens, via the granzyme B pathway. Debris from dying cells is taken up by dendritic cells and presented for recognition by T cells in a self-amplifying loop. 7. Type I IFN also induces the differentiation of autoreactive B cells into plasma cells and promotes antibody production. 8. Autoantibodies can form immune complexes with self molecules in cell debris, which 9. bind Fc receptors and TLRs on pDCs, further amplifying IFN production.Abbreviations BCR, B cell receptor; CTL, cytotoxic T lymphocytes; IFN, interferon; IFNAR, interferon-α receptor; MDA5, melanoma differentiation-associated gene 5; pDC, plasmacytoid dendritic cells; Ro52, Ro/SSA 52 kD; TLR, Toll-like receptors.

Text mining of the figure suggests these Mus musculus genes: Cd4, Bcr, fc
